Etoxeridine (INN)
KEGG drug D12680

## Properties
Formula: C18H27NO4
Exact mass: 321.1940
Mol weight: 321.41

## Efficacy
Analgesic (narcotic), Opioid receptor agonist

## Pathways of the targets
Neuroactive ligand-receptor interaction (hsa04080)

## Class
Neuropsychiatric agent
DG01564 Opioid receptor agonist
DG01563 mu-Opioid receptor agonist
Analgesic
DG01984 Opioid analgesics

## Comment
Phenylpiperidine derivative
